Transport systems of one family in the Transporter Classification Database ().

Grp shell protein, GrpU, of 107 aas with 2 mildly hydrophobic regions centered at residues 40 and 75. See family description for details of this iron-sulfur cluster-containing protein (Thompson et al. 2014).
  Example: GrpU of Pectobacterium parmentieri
  Substrates: propane-1,2-diol, electron
  Protein: 4OLP_A - A Chain A, GrpU microcompartment shell protein - Pectobacterium parmentieri WPP163 - 1 TMS

Protein: MDD7114791.1

Protein: W0HYF3

Protein: WP_406678366.1

Protein: F6DK20

Name of this entry: The Bacterial Microcompartment Shell/Pore-forming Protein-4 (BMC-SP4) Family (TC 1.S.4).